Organism: Homo sapiens
Category: Metabolite Pathway / Metabolic

Description
Gallium Ga-68 gozetotide is a drug that is not metabolized by the human body as determined by current research and biotransformer analysis. Gallium Ga-68 gozetotide passes through the liver and is then excreted from the body mainly through the kidney.

Proteins
Solute carrier organic anion transporter family member 1B1 (SLCO1B1, Q9Y6L6)

Compounds and other labels in the diagram
Gallium; Liver

References
PMID 29126136, PMID 10358072, PMID 10601278, PMID 10644574

Pathway: Gallium Ga-68 gozetotide Drug Metabolism (SMP0130753)